Apc: innate immunity interactions
Curated in InnateDB. Organism: Mus musculus.

Apc interacts with Cebpb (physical association). anti bait coimmunoprecipitation, macrophage, ascites, PMID 21487015
Apc interacts with Gsk3b (physical association). anti bait coimmunoprecipitation, macrophage, ascites, PMID 21487015
Apc physically interacts with Ctnnb1 (physical interaction). coimmunoprecipitation, keratinocyte, PMID 10477752; pull down, PMID 15327768; two hybrid, PMID 12874278; two hybrid, PMID 20211142; unspecified method, PMID 15327768; coimmunoprecipitation, PMID 15525529